Relations of Homo sapiens NPY2R in Comparative Toxicogenomics Database, through Pathway Commons
Gene-to-gene relations here were derived automatically, often by joining two papers through a shared chemical. They need not mean that one gene acts on the other.

NPY2R has its expression controlled by NOG [PMID 27188386].
NPY2R is affected by CGP 52608 [PMID 28238834]; N(alpha)-methyl-L-tryptophan [PMID 31054353]; Resveratrol [PMID 23557933]; aflatoxin B1 [PMID 27153756]; all-trans-retinoic acid [PMID 21934132, 23724009]; benzo[a]pyrene [PMID 27901495]; bis(2-ethylhexyl) phthalate [PMID 31163220]; dorsomorphin [PMID 27188386]; entinostat [PMID 26272509, 27188386]; lead(0) [PMID 28903495]; mercury dibromide [PMID 26272509]; methamphetamine [PMID 32956829]; methotrexate [PMID 24449571]; methylmercury chloride [PMID 23179753, 26272509]; p-chloromercuribenzoic acid [PMID 26272509, 27188386]; panobinostat [PMID 26272509, 26733615, 27188386]; paracetamol [PMID 22230336]; phenylmercury acetate [PMID 26272509, 27188386]; propanal [PMID 26079696]; silicon dioxide [PMID 25895662]; sodium arsenite [PMID 28589171]; trichostatin A [PMID 24935251, 26272509, 27188386]; triclosan [PMID 30510588]; valproic acid [PMID 23179753, 24383497, 24935251, 26272509, 27188386, 28001369 and 1 more]; vorinostat [PMID 26272509].
NPY2R is in a complex with RORA.